nitrogen utilization (GO:0019740)
Organism: Schizosaccharomyces pombe
Type: Gene Ontology causal activity model
Gene products: SPAC186.03, SPAC977.12, SPBPB21E7.09, SPBPB8B6.05c, amf1, amt1, amt2, amt3, gdh1, gln1

Activities:
1. asparaginase activity, enabled by SPAC186.03 [GO_REF:0000033]
   L-asparagine (located in extracellular region) + L-aspartate(1-) (located in extracellular region) => ammonium (located in extracellular region)
   occurs in: extracellular region [GO_REF:0000111]
   part of: nitrogen utilization [GO_REF:0000111]
2. asparaginase activity, enabled by SPAC977.12 [GO_REF:0000033]
   L-asparagine (located in extracellular region) + L-aspartate(1-) (located in extracellular region) => ammonium (located in extracellular region) [GO_REF:0000033]
   occurs in: extracellular region [GO_REF:0000111]
   part of: nitrogen utilization [GO_REF:0000111]
3. asparaginase activity, enabled by SPBPB21E7.09 [GO_REF:0000033]
   L-asparagine (located in extracellular region) + L-aspartate(1-) (located in extracellular region) => ammonium (located in extracellular region) [GO_REF:0000033]
   occurs in: extracellular region [GO_REF:0000111]
   part of: nitrogen utilization [GO_REF:0000111]
4. asparaginase activity, enabled by SPBPB8B6.05c [GO_REF:0000033]
   L-asparagine (located in extracellular region) + L-aspartate(1-) (located in extracellular region) => ammonium (located in extracellular region) [GO_REF:0000033]
   occurs in: extracellular region [GO_REF:0000111]
   part of: nitrogen utilization [GO_REF:0000111]
5. L-glutamate dehydrogenase (NADP+) activity, enabled by gdh1 [PMID 28982178, PMID 4154968]
   ammonium (located in cytosol) => L-glutamate(1-) [PMID 13760, PMID 28982178, PMID 2900077, PMID 4154968, PMID 7773104]
   occurs in: cytosol [GO_REF:0000033, PMID 16823372]
   part of: L-glutamate biosynthetic process [GO_REF:0000111]
6. glutamine synthetase activity, enabled by gln1 [PMID 13760, PMID 28982178, PMID 2900077, PMID 7773104]
   ammonium (located in cytosol) + L-glutamate(1-) => L-glutamine zwitterion (located in cytosol) [PMID 13760, PMID 28982178, PMID 2900077, PMID 7773104]
   occurs in: cytosol [PMID 16823372]
   part of: L-glutamine biosynthetic process [GO_REF:0000033, PMID 2900077, PMID 7773104]
7. ammonium channel activity, enabled by amt3 [GO_REF:0000033, PMID 16999738]
   ammonium (located in extracellular region) => ammonium (located in cytosol) [GO_REF:0000033, PMID 16999738]
   occurs in: plasma membrane [GO_REF:0000033]
   part of: ammonium import across plasma membrane [GO_REF:0000033, PMID 16999738]
8. ammonium channel activity, enabled by amt2 [GO_REF:0000033, PMID 16999738]
   ammonium (located in extracellular region) => ammonium (located in cytosol) [GO_REF:0000033, PMID 16999738]
   occurs in: plasma membrane [GO_REF:0000033]
   part of: ammonium import across plasma membrane [GO_REF:0000033, PMID 16999738]
9. ammonium channel activity, enabled by amt1 [GO_REF:0000033, PMID 16999738]
   ammonium (located in extracellular region) => ammonium (located in cytosol) [GO_REF:0000033, PMID 16999738]
   occurs in: plasma membrane [GO_REF:0000033]
   part of: ammonium import across plasma membrane [PMID 16999738]
10. ammonium channel activity, enabled by amf1 [GO_REF:0000024]
   ammonium (located in extracellular region) => ammonium (located in cytosol) [GO_REF:0000024]
   occurs in: plasma membrane [GO_REF:0000024]
   part of: ammonium import across plasma membrane [GO_REF:0000024]